MNXR133338: reaction in the MetaNetX namespace

Reaction: D-alanine + D-serine = D-alanyl-D-serine + H2O
Mass and charge balanced.
Compounds:
- D-alanine (MNXM1105731; chebi:57416), C3H7NO2, charge 0, SMILES C[C@@H]([NH3+])C(=O)[O-]
- D-serine (MNXM694; chebi:35247), C3H7NO3, charge 0, SMILES [NH3+][C@H](CO)C(=O)[O-]
- D-alanyl-D-serine (MNXM5113; chebi:60390), C6H12N2O4, charge 0, SMILES C[C@@H]([NH3+])C(=O)N[C@H](CO)C(=O)[O-]
- H2O (WATER; mnx:WATER), H2O, charge 0, SMILES [H]O[H]
EC numbers: 3.4.13

The same reaction in each source database:
- SABIO-RK 7269: H2O + D-Alanyl-D-serine = D-Alanine + D-Serine
